Organism: Homo sapiens
Location: Peripheral membrane protein; Membrane; Endosome
General function: Involved in GTPase activator activity
Specific function: Acts both as a GTPase-activating protein (GAP) and a guanine nucleotide exchange factor (GEF), and participates in various processes such as endocytosis, insulin receptor internalization or LC2A4/GLUT4 trafficking. Acts as a GEF for the Ras-related protein RAB31 by exchanging bound GDP for free GTP, leading to regulate LC2A4/GLUT4 trafficking. In the absence of insulin, it maintains RAB31 in an active state and promotes a futile cycle between LC2A4/GLUT4 storage vesicles and early endosomes, retaining LC2A4/GLUT4 inside the cells. Upon insulin stimulation, it is translocated to the plasma membrane, releasing LC2A4/GLUT4 from intracellular storage vesicles. Also involved in EGFR trafficking and degradation, possibly by promoting EGFR ubiquitination and subsequent degradation by the proteasome. Has GEF activity for Rab5 and GAP activity for Ras
Domains: RasGAP; (PF00616), VPS9 (PF02204)

Associated metabolites
Guanosine triphosphate; Guanosine diphosphate; Guanosine monophosphate

Gene Ontology
Component: cell part; intracellular
Function: enzyme regulator activity; enzyme activator activity; gtpase activator activity
Process: biological regulation; regulation of biological process; regulation of cellular process; signal transduction; regulation of cell communication; regulation of signal transduction; regulation of small gtpase mediated signal transduction

References
PMID 14702039, PMID 15489334, PMID 19608861, PMID 18669648, PMID 19690332, PMID 18691976, PMID 17081983, PMID 19413330, PMID 17525332, PMID 15164053, PMID 16964243, PMID 12168954, PMID 17974005, PMID 18220336, PMID 10819331, PMID 16565220, PMID 16410077

Protein: GTPase-activating protein and VPS9 domain-containing protein 1 (gene GAPVD1, UniProt Q14C86, HMDBP08397, locus 9q33.3); also called GAPex-5, Rab5-activating protein 6